diallyl sulfone
Homo sapiens, Comparative Toxicogenomics Database, MeSH C068327

Interactions in context:
- diallyl sulfone inhibits the reaction [CYP2E1 protein results in decreased methylation of Dimethylnitrosamine] (PMID 11181492)
- diallyl sulfone inhibits the reaction [CYP2E1 protein results in increased metabolism of vinylidene chloride] (PMID 10215634)
